ammonium transporter, Amt family
KEGG ortholog K03320
Symbol: amt, AMT, MEP

Functional classification:
  KEGG Orthology (KO) > Brite Hierarchies > Protein families: signaling and cellular processes > Transporters
  Transporters > Other transporters > Pores ion channels

Genes in model organisms:
  Drosophila melanogaster (fruit fly): 3R:complement(15247163..>15249137) Amt
  Caenorhabditis elegans (nematode): amt-1, amt-4, amt-2, amt-3
  Saccharomyces cerevisiae (budding yeast): MEP1, MEP2, MEP3
  Arabidopsis thaliana (thale cress): AMT1;2, AMT2, AMT1;5, AMT1;3, AMT1;1, AMT1;4
  Escherichia coli K-12 MG1655: amtB
  Bacillus subtilis subsp. subtilis 168: amtB
  Schizosaccharomyces pombe (fission yeast): amt1, amt3, amt2
  Oryza sativa japonica (Japanese rice): 107276876, 107277383, 107278274, AMT3-1, AMT2-3, AMT2-2, AMT3-3, AMT1-2, AMT3-2, AMT1, AMT2-1
  Mycobacterium tuberculosis H37Rv: amt
  Pseudomonas aeruginosa PAO1: PA3039, amtB
  Synechocystis sp. PCC 6803: amt1, amt3, amt2

Cross-references:
  COG: COG0004
  GO: 0008519
  TC: 1.A.11

References:
  Khademi S and Stroud RM. The Amt/MEP/Rh family: structure of AmtB and the mechanism of ammonia gas conduction. Physiology (Bethesda) 21:419-29 (2006) doi:10.1152/physiol.00051.2005
  Andrade SL and Einsle O. The Amt/Mep/Rh family of ammonium transport proteins. Mol Membr Biol 24:357-65 (2007) doi:10.1080/09687680701388423
  Loque D et al. Additive contribution of AMT1;1 and AMT1;3 to high-affinity ammonium uptake across the plasma membrane of nitrogen-deficient Arabidopsis roots. Plant J 48:522-34 (2006) doi:10.1111/j.1365-313X.2006.02887.x
